MNXR177082: RXN-8118.c

Reaction: NAD(P) + ADP + 4-(hydroxymethyl)-2-furancarboxaldehyde phosphate + phosphate = NAD(P)H + ATP + 2,4-substituted-furan phosphate
Not balanced or not checked.
Compounds:
- NAD(P) (MNXM137; metacycM:NAD-P-OR-NOP), C21H25N7O14P2*, charge -1, SMILES [*]O[C@@H]1[C@H](O)[C@@H](COP(=O)([O-])OP(=O)([O-])OC[C@H]2O[C@@H]([N+]3=CC=CC(C(N)=O)=C3)[C@H](O)[C@@H]2O)O[C@H]1N1C=NC2=C(N)N=CN=C21
- ADP (MNXM40333; chebi:456216), C10H12N5O10P2, charge -3, SMILES NC1=NC=NC2=C1N=CN2[C@@H]1O[C@H](COP(=O)([O-])OP(=O)([O-])[O-])[C@@H](O)[C@H]1O
- 4-(hydroxymethyl)-2-furancarboxaldehyde phosphate (MNXM9823; chebi:83407), C6H5O6P, charge -2, SMILES O=CC1=CC(COP(=O)([O-])[O-])=CO1
- phosphate (MNXM9; chebi:43474), HO4P, charge -2, SMILES [H]OP(=O)([O-])[O-]
- NAD(P)H (MNXM162231; metacycM:NADH-P-OR-NOP), C21H26N7O14P2*, charge -2, SMILES [*]O[C@@H]1[C@H](O)[C@@H](COP(=O)([O-])OP(=O)([O-])OC[C@H]2O[C@@H](N3C=CCC(C(N)=O)=C3)[C@H](O)[C@@H]2O)O[C@H]1N1C=NC2=C1N=CN=C2N
- ATP (MNXM3; chebi:30616), C10H12N5O13P3, charge -4, SMILES NC1=NC=NC2=C1N=CN2[C@@H]1O[C@H](COP(=O)([O-])OP(=O)([O-])OP(=O)([O-])[O-])[C@@H](O)[C@H]1O
- 2,4-substituted-furan phosphate (MNXM468736; seedM:cpd24812), C6H4O7P, charge -3, SMILES O=C([O-])C1=CC(COP(=O)([O-])[O-])=CO1

The same reaction in each source database:
- ModelSEED rxn24627 (RXN-8118.c): ATP + H+ + 2,4-substituted-furan phosphate + NADH-P-OR-NOP = ADP + Phosphate + 2-furaldehyde phosphate + NAD-P-OR-NOP
